Acetylcholine
Lithobates pipiens, Comparative Toxicogenomics Database, MeSH D000109

Effects on cell and tissue processes:
- Acetylcholine affects membrane hyperpolarization, in Ganglia, Sympathetic, Neurons (PMID 6086877)
- Erythrosine inhibits the reaction [Acetylcholine affects membrane hyperpolarization], in Ganglia, Sympathetic, Neurons (PMID 6086877)
